# Conglutinin (gene CGN1, UniProt P23805, BMDBP01908, locus 28q18)

Organism: Bos taurus
Type: enzyme
General function: Carbohydrate transport and metabolism
Specific function: Calcium-dependent lectin-like protein which binds to a yeast cell wall extract and immune complexes through the complement component (C3bi). It is capable of binding non-reducing terminal N-acetylglucosamine, mannose, and fucose residues.

## Associated metabolites
D-Mannose; L-Fucose; N-Acetyl-D-glucosamine; Calcium